NAD(+) biosynthesis in Streptococcus suis (strain 05ZYH33)

Class: Cofactor biosynthesis

Sub-pathway: NAD(+) from deamido-NAD(+) (ammonia route)
Step 1 of 1: NH(3)-dependent NAD(+) synthetase, gene nadE (SSU05_1673), UniProt A4VX00, EC 6.3.1.5
  deamido-NAD(+) + NH4(+) + ATP = AMP + diphosphate + NAD(+) + H(+) [RHEA:21188]
  Function: Catalyzes the ATP-dependent amidation of deamido-NAD to form NAD. Uses ammonia as a nitrogen source.
  Evidence for the pathway: by sequence model
